A KEGG ortholog group

## Functional classification
KEGG Orthology (KO) > Brite Hierarchies > Protein families: genetic information processing > Chromosome and associated proteins
Chromosome and associated proteins > Eukaryotic type > Centrosome formation proteins > Microtubules and associated factors > Microtubule-associated proteins

This ortholog is tubulin polymerization-promoting protein.
KEGG ortholog K25867
Symbol: TPPP
EC: 3.6.5.-

## Genes in model organisms
Homo sapiens (human): TPPP
Mus musculus (house mouse): Tppp
Drosophila melanogaster (fruit fly): ringer
Rattus norvegicus (rat): Tppp
Danio rerio (zebrafish): tppp

## References
Seki N et al. A novel human gene whose product shares significant homology with the bovine brain-specific protein p25 on chromosome 5p15.3. J Hum Genet 44:121-2 (1999) PMID:10083737
